Complex: SMAD3-E2F4/5-p107-DP1 complex
Species: Homo sapiens
Database: CORUM
Description: This complex preexists in the cytoplasm. In response to TGF-beta, this complex moves to the nucleus and associates with SMAD4.
Functions: cytoplasm; transforming growth factor beta receptor signaling pathway
Purification: anti tag coimmunoprecipitation
Reference: PMID 12150994

Subunits (5):
- E2F5 (E2F transcription factor 5): Transcription factor E2F5
- E2F4 (E2F transcription factor 4): Transcription factor E2F4
- SMAD3 (SMAD family member 3): Mothers against decapentaplegic homolog 3
- TFDP1 (transcription factor Dp-1): Transcription factor Dp-1
- RBL1 (RB transcriptional corepressor like 1): Retinoblastoma-like protein 1
